# CRB3
Organism: Homo sapiens
Protein name: Protein crumbs homolog 3

Receptors in cell-cell communication lists:
- LIN7C (Protein lin-7 homolog C): listed by NicheNet v2
- PATJ (InaD-like protein): listed by NicheNet v2